Reaction: dodecanoyl-CoA + NADH + acetyl-CoA + H(+) + H2O2 = tetradecanoyl-CoA + CoA + O2 + NAD(+) + H2O
Mass and charge balanced.
Compounds:
- dodecanoyl-CoA (MNXM1092909; chebi:57375), C33H54N7O17P3S, charge -4, SMILES CCCCCCCCCCCC(=O)SCCNC(=O)CCNC(=O)[C@H](O)C(C)(C)COP(=O)([O-])OP(=O)([O-])OC[C@H]1O[C@@H](N2C=NC3=C2N=CN=C3N)[C@H](O)[C@@H]1OP(=O)([O-])[O-]
- NADH (MNXM10; chebi:57945), C21H27N7O14P2, charge -2, SMILES NC(=O)C1=CN([C@@H]2O[C@H](COP(=O)([O-])OP(=O)([O-])OC[C@H]3O[C@@H](N4C=NC5=C4N=CN=C5N)[C@H](O)[C@@H]3O)[C@@H](O)[C@H]2O)C=CC1
- acetyl-CoA (MNXM1104266; chebi:57288), C23H34N7O17P3S, charge -4, SMILES CC(=O)SCCNC(=O)CCNC(=O)[C@H](O)C(C)(C)COP(=O)([O-])OP(=O)([O-])OC[C@H]1O[C@@H](N2C=NC3=C2N=CN=C3N)[C@H](O)[C@@H]1OP(=O)([O-])[O-]
- H(+) (MNXM1; mnx:PROTON), H, charge 1, SMILES [H+]
- H2O2 (MNXM732620; chebi:16240), H2O2, charge 0, SMILES [H]OO[H]
- tetradecanoyl-CoA (MNXM1104283; chebi:57385), C35H58N7O17P3S, charge -4, SMILES CCCCCCCCCCCCCC(=O)SCCNC(=O)CCNC(=O)[C@H](O)C(C)(C)COP(=O)([O-])OP(=O)([O-])OC[C@H]1O[C@@H](N2C=NC3=C2N=CN=C3N)[C@H](O)[C@@H]1OP(=O)([O-])[O-]
- CoA (MNXM727276; chebi:57287), C21H32N7O16P3S, charge -4, SMILES CC(C)(COP(=O)([O-])OP(=O)([O-])OC[C@H]1O[C@@H](N2C=NC3=C2N=CN=C3N)[C@H](O)[C@@H]1OP(=O)([O-])[O-])[C@@H](O)C(=O)NCCC(=O)NCCS
- O2 (MNXM735438; chebi:15379), O2, charge 0, SMILES O=O
- NAD(+) (MNXM8; chebi:57540), C21H26N7O14P2, charge -1, SMILES NC(=O)C1=CC=C[N+]([C@@H]2O[C@H](COP(=O)([O-])OP(=O)([O-])OC[C@H]3O[C@@H](N4C=NC5=C4N=CN=C5N)[C@H](O)[C@@H]3O)[C@@H](O)[C@H]2O)=C1
- H2O (WATER; mnx:WATER), H2O, charge 0, SMILES [H]O[H]

The same reaction in each source database:
- BiGG: Acetyl-CoA + Dodecanoyl-CoA (n-C12:0CoA) + Hydrogen peroxide + H+ + Nicotinamide adenine dinucleotide - reduced = Coenzyme A + H2O H2O + Nicotinamide adenine dinucleotide + O2 O2 + Tetradecanoyl-CoA (n-C14:0CoA)
- VMH: Nicotinamide adenine dinucleotide + Coenzyme A + Tetradecanoyl-CoA (n-C14:0CoA) + O2 + Water => h + Nicotinamide adenine dinucleotide - reduced + Acetyl-CoA + Dodecanoyl-CoA (n-C12:0CoA) + Hydrogen peroxide

Names: Beta oxidation of long chain fatty acid

Source identifiers: BiGG FAOXC140120x, VMH FAOXC14C12x
MetaNetX MNXR99283
